Organism: Pseudomonas fluorescens (strain SBW25)

Sub-pathway: CTP from UDP
Step 2 of 2: CTP synthase, gene pyrG (PFLU_1289), UniProt C3K6H4, EC 6.3.4.2
  UTP + L-glutamine + ATP + H2O = CTP + L-glutamate + ADP + phosphate + 2 H(+) [RHEA:26426]
  L-glutamine + H2O = L-glutamate + NH4(+) [RHEA:15889]
  UTP + NH4(+) + ATP = CTP + ADP + phosphate + 2 H(+) [RHEA:16597]
  Regulation: Allosterically activated by GTP, when glutamine is the substrate; GTP has no effect on the reaction when ammonia is the substrate. The allosteric effector GTP functions by stabilizing the protein conformation that binds the tetrahedral intermediate(s) formed during glutamine hydrolysis. Inhibited by the product CTP, via allosteric rather than competitive inhibition.
  Function: Catalyzes the ATP-dependent amination of UTP to CTP with either L-glutamine or ammonia as the source of nitrogen. Regulates intracellular CTP levels through interactions with the four ribonucleotide triphosphates.
  Evidence for the pathway: by sequence model

Pathway: CTP biosynthesis via de novo pathway (pyrimidine metabolism) in Pseudomonas fluorescens (strain SBW25).
